Curated chemical-gene interactions, Comparative Toxicogenomics Database
Organism: organism not stated

The compound results in decreased activity of protein:
- CYP3A4 (PMID 21838328)

Compound: R116010 (MeSH C450682)
